# Propyl alcohol Drug Metabolism (PW132173)

Organism: Homo sapiens
Category: Metabolic

## Description
Propyl alcohol is a drug that is not metabolized by the human body as determined by current research and biotransformer analysis. Propyl alcohol passes through the liver and is then excreted from the body mainly through the kidney.

## Proteins
Solute carrier organic anion transporter family member 1B1 (SLCO1B1, Q9Y6L6)

## Compounds and other labels in the diagram
Liver; Propyl alcohol

## References
PMID 29126136